Organism: Bacillales
Source: RegPrecise 3
Regulator type: Transcription factor
Regulation mode: repressor
Genomes: Bacillus clausii KSM-K16 (8 genes); Oceanobacillus iheyensis HTE831 (7 genes); Bacillus subtilis subsp. subtilis str. 168 (8 genes); Bacillus cereus ATCC 14579 (10 genes); Geobacillus kaustophilus HTA426 (8 genes); Bacillus halodurans C-125 (9 genes); Bacillus licheniformis DSM 13 (10 genes); Bacillus pumilus SAFR-032 (9 genes); Paenibacillus sp. JDR-2 (7 genes); Bacillus amyloliquefaciens FZB42 (9 genes); Anoxybacillus flavithermus WK1 (8 genes)
Most common sites: AGTCAAA-(3)-AGTCAAA, TTTGACC-(3)-ATTGACC, GGTCAAA-(3)-AGTCAAA, AGTCAAA-(3)-GGTCAAA, GGTCAAT-(3)-GGTCAAA, CATCAAA-(3)-GGTCAAA

Regulated gene orthologs, most conserved first:
- clpP (ATP-dependent Clp protease proteolytic subunit (EC 3.4.21.92)): 11 of 11 genomes (ABC3026, OB2456, BSU34540, BC5152, GK3062, BH3564, BLi03710, BPUM_3102, Pjdr2_0175, RBAM_031850, Aflv_2522)
- ctsR (Transcriptional repressor of class III stress genes, CtdR fsmily): 11 of 11 genomes (ABC0118, OB0090, BSU00830, BC0099, GK0075, BH0100, BLi00101, BPUM_0068, Pjdr2_5718, RBAM_001080, Aflv_0074)
- mcsA (Modulator of heat shock repressor CtsR, McsA): 11 of 11 genomes (ABC0119, OB0091, BSU00840, BC0100, GK0076, BH0101, BLi00102, BPUM_0069, Pjdr2_5717, RBAM_001090, Aflv_0075)
- mcsB (Tyrosine kinase McSB, modulator of heat shock repressor CtsR): 11 of 11 genomes (ABC0120, OB0092, BSU00850, BC0101, GK0077, BH0102, BLi00103, BPUM_0070, Pjdr2_5716, RBAM_001100, Aflv_0076)
- clpC (class III stress response-related ATPase, AAA+ superfamily): 11 of 11 genomes (ABC0121, OB0093, BSU00860, BC0102, GK0078, BH0103, BLi00104, BPUM_0071, Pjdr2_5715, RBAM_001110, Aflv_0077)
- radA (DNA repair protein RadA): 11 of 11 genomes (ABC0122, OB0094, BSU00870, BC0103, GK0079, BH0104, BLi00105, BPUM_0072, Pjdr2_5713, RBAM_001120, Aflv_0078)
- clpE (ATP-dependent Clp protease (class III stress gene)): 9 of 11 genomes (ABC3449, OB0881, BSU13700, GK0968, BH2179, BLi01525, BPUM_1261, RBAM_013460, Aflv_1984)
- yacK (DNA integrity scanning protein DisA): 8 of 11 genomes (ABC0123, BSU00880, BC0104, BH0105, BLi00106, BPUM_0073, Pjdr2_5712, RBAM_001130)
- clpB (Class III stress response-related ATPase): 3 of 11 genomes (BC1168, GK0799, Aflv_2144)
- sspI (Small acid-soluble spore protein SspI): 2 of 11 genomes (BH3113, BLi03018)
- gs14 (General stress protein 14): 1 of 11 genomes (RBAM_033150)

Regulog: CtsR - Bacillales
Biological process: Heat shock response
Effector: Heat shock
Regulator family: CtsR
